Type: natural product

Targets:
- aurora kinase A [AURKA] (inhibitor, inhibition; pIC50 7.3; human; PMID 35687347)
- CoV 3C-like (main) protease (inhibitor, inhibition; pIC50 7.8; sars-cov-2; PMID 34438124)

Ligand: juglone